MNXR116781: reaction in the MetaNetX namespace

Reaction: deguelin + a reduced two electron carrier = (6aS,12aS)-9-hydroxy-2,3-dimethoxy-8-(3-methylbut-2-enyl)-6a,12a-dihydro-6H-[1]benzopyrano[3,4-b][1]benzopyran-12-one + Acceptor
Not balanced or not checked.
Compounds:
- deguelin (MNXM11311; chebi:4357), C23H22O6, charge 0, SMILES COC1=CC2=C(C=C1OC)[C@@H]1C(=O)C3=C(O[C@@H]1CO2)C1=C(C=C3)OC(C)(C)C=C1
- a reduced two electron carrier (MNXM36; metacycM:Donor-H2), H4*, charge 0, SMILES [H][*]([H])([H])[H]
- (6aS,12aS)-9-hydroxy-2,3-dimethoxy-8-(3-methylbut-2-enyl)-6a,12a-dihydro-6H-[1]benzopyrano[3,4-b][1]benzopyran-12-one (MNXM6424; chebi:92599), C23H24O6, charge 0, SMILES COC1=C(OC)C=C2C(=C1)OC[C@H]1OC3=C(C=CC(O)=C3CC=C(C)C)C(=O)[C@@H]21
- Acceptor (MNXM8975; keggC:C00028)

The same reaction in each source database:
- MetaCyc RXN-11206: rot-2'-enonate + H+ + an oxidized electron carrier => deguelin + a reduced two electron carrier
- ModelSEED rxn46253: H+ + Acceptor + rot-2'-enonate = Deguelin + Donor-H2
